Organism: Francisella tularensis subsp. tularensis (strain WY96-3418)

Member: Elongation factor P, gene efp (FTW_1860), UniProt A4J019
  Location: Cytoplasm
  Function: Involved in peptide bond synthesis. Alleviates ribosome stalling that occurs when 3 or more consecutive Pro residues or the sequence PPG is present in a protein, possibly by augmenting the peptidyl transferase activity of the ribosome. Modification of Lys-34 is required for alleviation.
  Evidence for the pathway: by sequence model

Pathway: polypeptide chain elongation (protein biosynthesis) in Francisella tularensis subsp. tularensis (strain WY96-3418).
